(S)-tetrahydropapaverine:oxygen oxidoreductase
KEGG reaction R11748

Equation:
(S)-Tetrahydropapaverine + 2 Oxygen <=> Papaverine + 2 Hydrogen peroxide

Compounds:
* Oxygen (C00007, O2)
* Hydrogen peroxide (C00027, H2O2)
* Papaverine (C06533, C20H21NO4)
* (S)-Tetrahydropapaverine (C21631, C20H25NO4)

Pathways:
* Isoquinoline alkaloid biosynthesis (map00950)
* Biosynthesis of secondary metabolites (map01110)

Enzymes:
* tetrahydroberberine oxidase (EC 1.3.3.8)

Orthologs:
* tetrahydroprotoberberine oxidase / dihydrobenzophenanthridine oxidase (STOX, DBOX, K22089)
